# C1b-C2b:*-*:C2b+C5a-C2b+C2c; C5a-C2c:*-*:C1b+C6a+O5a-C2b+C6a+O1a
KEGG reaction class RC01040 (atom-type changes at the reaction centre, the different atoms and the matched atoms)

Substrate-product pairs
* 2-Hydroxymuconate / gamma-Oxalocrotonate

Reactions
* 2-Hydroxymuconate <=> gamma-Oxalocrotonate (R03966)

Pathways
* Benzoate degradation (rn00362)
* Dioxin degradation (rn00621)
* Metabolic pathways (rn01100)
* Microbial metabolism in diverse environments (rn01120)
* Degradation of aromatic compounds (rn01220)

Orthologs
* 4-oxalocrotonate tautomerase [EC:5.3.2.6] (K01821)
